RHEA:13281: 3-hydroxy-2-methylbutyryl-CoA dehydrogenase

Enzyme classification: EC 1.1.1.178, 3-hydroxy-2-methylbutyryl-CoA dehydrogenase
Equation: (2S,3S)-3-hydroxy-2-methylbutanoyl-CoA + NAD(+) = 2-methyl-3-oxobutanoyl-CoA + NADH + H(+)
Left side:
- (2S,3S)-3-hydroxy-2-methylbutanoyl-CoA [(2S,3S)-3-hydroxy-2-methylbutanoyl-CoA(4−)]: CHEBI:57312; formula C26H40N7O18P3S, charge -4; SMILES C[C@H](O)[C@H](C)C(=O)SCCNC(=O)CCNC(=O)[C@H](O)C(C)(C)COP(=O)([O-])OP(=O)([O-])OC[C@H]1O[C@@H](n2cnc3c(N)ncnc32)[C@H](O)[C@@H]1OP(=O)([O-])[O-]
- NAD(+) [NAD(1−)]: CHEBI:57540; formula C21H26N7O14P2, charge -1; SMILES NC(=O)c1ccc[n+]([C@@H]2O[C@H](COP(=O)([O-])OP(=O)([O-])OC[C@H]3O[C@@H](n4cnc5c(N)ncnc54)[C@H](O)[C@@H]3O)[C@@H](O)[C@H]2O)c1
Right side:
- 2-methyl-3-oxobutanoyl-CoA [2-methylacetoacetyl-CoA(4−)]: CHEBI:57335; formula C26H38N7O18P3S, charge -4; SMILES CC(=O)C(C)C(=O)SCCNC(=O)CCNC(=O)[C@H](O)C(C)(C)COP(=O)([O-])OP(=O)([O-])OC[C@H]1O[C@@H](n2cnc3c(N)ncnc32)[C@H](O)[C@@H]1OP(=O)([O-])[O-]
- NADH [NADH(2−)]: CHEBI:57945; formula C21H27N7O14P2, charge -2; SMILES NC(=O)C1=CN([C@@H]2O[C@H](COP(=O)([O-])OP(=O)([O-])OC[C@H]3O[C@@H](n4cnc5c(N)ncnc54)[C@H](O)[C@@H]3O)[C@@H](O)[C@H]2O)C=CC1
- H(+) [hydron]: CHEBI:15378; formula H, charge 1; SMILES [H+]
Reaction SMILES (left to right): C[C@H](O)[C@H](C)C(=O)SCCNC(=O)CCNC(=O)[C@H](O)C(C)(C)COP(=O)([O-])OP(=O)([O-])OC[C@H]1O[C@@H](N2C=NC3=C2N=CN=C3N)[C@H](O)[C@@H]1OP(=O)([O-])[O-].NC(=O)C1=CC=C[N+]([C@@H]2O[C@H](COP(=O)([O-])OP(=O)([O-])OC[C@H]3O[C@@H](N4C=NC5=C4N=CN=C5N)[C@H](O)[C@@H]3O)[C@@H](O)[C@H]2O)=C1>>CC(=O)C(C)C(=O)SCCNC(=O)CCNC(=O)[C@H](O)C(C)(C)COP(=O)([O-])OP(=O)([O-])OC[C@H]1O[C@@H](N2C=NC3=C2N=CN=C3N)[C@H](O)[C@@H]1OP(=O)([O-])[O-].NC(=O)C1=CN([C@@H]2O[C@H](COP(=O)([O-])OP(=O)([O-])OC[C@H]3O[C@@H](N4C=NC5=C4N=CN=C5N)[C@H](O)[C@@H]3O)[C@@H](O)[C@H]2O)C=CC1.[H+]
Status: approved, chemically balanced.
Gene Ontology function: GO:0047015 3-hydroxy-2-methylbutyryl-CoA dehydrogenase activity
Cross-references: Reactome R-HSA-70837.7; Reactome R-HSA-508369.7; MetaCyc 1.1.1.178-RXN; KEGG R04203

Enzymes curated in Swiss-Prot (4 proteins, 4 organisms):
- Homo sapiens (Human): HSD17B10, 3-hydroxyacyl-CoA dehydrogenase type-2 (Q99714; physiological direction left-to-right; experimental; PMID:18996107, PMID:19706438, PMID:20077426)
- Bos taurus (Bovine): HSD17B10, 3-hydroxyacyl-CoA dehydrogenase type-2 (O02691; physiological direction left-to-right; by similarity)
- Mus musculus (Mouse): Hsd17b10, 3-hydroxyacyl-CoA dehydrogenase type-2 (O08756; physiological direction left-to-right; by similarity)
- Rattus norvegicus (Rat): Hsd17b10, 3-hydroxyacyl-CoA dehydrogenase type-2 (O70351; physiological direction left-to-right; by similarity)

Literature: PMID:19706438, PMID:4150713, PMID:12917011
